SynGO synapse annotation of Nlgn4l
Organism: Mus musculus
Type: Gene Ontology causal activity model
Rationale: Fig.1: "NL4 associates with GlyRs" - " Thus, NL4 is localized to inhibitory, preferentially glycinergic synapses in the retina and is the only NL isoform to display such selectivity." Fig.5: "NL4 interacts with collybistin and gephyrin." "We found that the intracytoplasmic domain of NL4 (NL4ICD) also interacts with gephyrin and collybistin in yeast two-hybrid assays (Fig. 5A) and GST-pulldowns (Fig. 5B). Finally, gephyrin and collybistin are coimmunoprecipitated with NL4 in chemically cross-linked extracts from mixed brainstem and spinal cord samples of WT and NL2-KO, but not of NL4-KO mice (Fig. 5D), indicating that NL4, gephyrin, and collybistin specifically associate into higher-order complexes in vivo." - The direct interaction of the intracellular tail of NLGN4; neuroligin-4 with gephyrin supports localization at the postsynaptic membrane (as do other known neuroligins). - Based on the known transmembrane topology of the protein, the "integral component of ... membrane" term was chosen.. Experimental description: - Overexpressed NLGN4; neuroligin-4 is of mouse species: "HA-NL2ECD/NL1ICD and HA-NL2ECD/NL4ICD constructs were created from rat and mouse NLs on the backbone of a pcDNA3 HA-NL2 construct and include the extracellular domain of rNL2 (residues 1-670), and the transmembrane and intracellular domains of mNL4 (residues 754-945) or rNL1 (residues 690-843)"

Annotated activities:
1. activity of Nlgn4l [PMID 21282647]
   occurs in: postsynaptic specialization membrane (part of glycinergic synapse (part of retina)) [PMID 21282647]

Gene products: Nlgn4l